# SMC5 (structural maintenance of chromosomes 5)

Organism: Homo sapiens
Source: CollecTRI2
Regulator class: candidate transcription cofactor
Content: signed links from curated resources and from text mining of abstracts (ExTRI2); counts in brackets are statements of an increase or a decrease

Repressed targets (1):
- TTK (TTK protein kinase): ExTRI2; PMID 25439736, 21138837
